Phosphatidylethanolamine biosynthesis in Nitrobacter winogradskyi (strain ATCC 25391 / DSM 10237 / CIP 104748 / NCIMB 11846 / Nb-255)

Class: Phospholipid metabolism

Sub-pathway: phosphatidylethanolamine from CDP-diacylglycerol
Step 2 of 2: Phosphatidylserine decarboxylase proenzyme, gene psd (Nwi_1234), UniProt Q3ST95, EC 4.1.1.65
  a 1,2-diacyl-sn-glycero-3-phospho-L-serine + H(+) = a 1,2-diacyl-sn-glycero-3-phosphoethanolamine + CO2 [RHEA:20828]
  Cofactors: pyruvate
  Location: Cell membrane; Peripheral membrane protein
  Function: Catalyzes the formation of phosphatidylethanolamine (PtdEtn) from phosphatidylserine (PtdSer).
  Evidence for the pathway: by sequence model
